Relations between molecules in a Homo sapiens pathway from NCI Pathway Interaction Database.
Pathway Commons derived these pairs by rule from the database's reactions. Any PMIDs belong to those reactions, and may not test the pair.

- GTP affects BRAF [PMID 1386920, 7758431, 8073291, 8601312, 9560161, 10976102 and 27 more]; RAF1 [PMID 1386920, 1639773, 1708096, 1990291, 1996324, 7758431 and 48 more].
- BRAF changes the state of MAP2K1 [PMID 1330321, 7565670, 7565795, 7706312, 7731720, 7731726 and 191 more].
- MAP2K1 changes the state of MAPK1 [PMID 1330321, 1381507, 3287375, 7559390, 7651428, 7898932 and 983 more]; MAPK3 [PMID 1330321, 1381507, 1835084, 3287375, 7535768, 7559390 and 1109 more].
- MAPK1 changes the state of FOS [PMID 7588633, 7816602, 10617617, 11739397, 12134156, 12972619 and 13 more].
- MAPK3 changes the state of FOS [PMID 7588633, 7816602, 10617617, 11739397, 12134156, 12972619 and 14 more].
- RAF1 changes the state of MAP2K1 [PMID 1330321, 7565670, 7565795, 7706312, 7731720, 7731726 and 200 more].
- BRAF controls phosphorylation of MAP2K1 [PMID 1330321, 7706312, 7731720, 7731726, 7760835, 7898932 and 151 more].
- MAP2K1 controls phosphorylation of MAPK1 [PMID 1330321, 1381507, 7559390, 7651428, 7898932, 7992057 and 938 more]; MAPK3 [PMID 1330321, 1381507, 1835084, 7535768, 7559390, 7651428 and 1060 more].
- MAPK1 controls phosphorylation of FOS [PMID 7588633, 7816602, 12134156, 12972619, 16055710, 17018293 and 8 more].
- MAPK3 controls phosphorylation of FOS [PMID 7588633, 7816602, 12134156, 12972619, 16055710, 16464862 and 9 more].
- RAF1 controls phosphorylation of MAP2K1 [PMID 1330321, 7706312, 7731720, 7731726, 7760835, 7898932 and 163 more].
- ELK1 controls expression of FOS [PMID 1310326, 7588619, 7889942, 8007980, 8262053, 8386592 and 9 more].
- MAPK1 controls expression of FOS [PMID 1460037, 1535827, 7568005, 7889942, 9595433, 10493750 and 1 more].
- MAPK3 controls expression of FOS [PMID 1460037, 1535827, 7568005, 7889942, 9595433, 10493750 and 2 more].
- Found in complexes with one another: ELK1, MAPK1.
- Found in complexes with one another: ELK1, MAPK3.

Genes (7): BRAF, ELK1, FOS, MAP2K1, MAPK1, MAPK3, RAF1
Small molecules (1): GTP

Pathway: Ras signaling in the CD4+ TCR pathway